Pathway figure: Non-pharmacological modalities predominantly engage multiple NRF2-activating pathways
Paper: Non-Electrophilic Activation of NRF2 in Neurological Disorders: Therapeutic Promise of Non-Pharmacological Strategies. Chunyan Li, et al. Antioxidants (Basel). 2025 Sep;14(9). PMC12466531, F3
Candidate Homo sapiens genes, from OCR of the figure and alias matching: KEAP1, BDNF, SIRT1, SIRT3, STAT3

Caption: Non-pharmacological modalities predominantly engage multiple NRF2-activating pathways. NRF2 can be induced via: (i) non-specific electrophile/ROS generation, (ii) disruption of the NRF2–KEAP1 protein–protein interaction, (iii) autophagy-mediated KEAP1 degradation, (iv) direct modulation of NRF2 protein stability, and (v) post-transcriptional/post-translational modifications. Except for a single intervention, therapeutic hypothermia, every non-pharmacological strategy with defined mechanisms employs more than one of these routes, most frequently pairing post-translational modification with either protein-stability regulation or limited electrophile production. This combinatorial activation elevates both NRF2 abundance and transcriptional competence while minimizing the liabilities of purely electrophilic agents and circumventing the efficacy limitations reported for current single-mechanism, non-electrophilic compounds. (Created with BioRender.com) (abbreviations: α7nACHr: alpha7 nicotinic acetylcholine receptor; Akt: protein kinase B; AMPK: AMP-activated protein kinase; BDNF: brain-derived neurotrophic factor; CB2r: Cannabinoid receptor 2; ERK: extracellular signal-regulated kinase; GSK-3β: glycogen synthase kinase 3 beta; miR-144: microRNA-144; p38 MAPK: p38 mitogen-activated protein kinase; p62; ROS: reactive oxygen species; SIRT1: sirtuin 1; SIRT3: sirtuin 3; STAT3: signal transducer and activator of transcription 3; TOPK: T-LAK cell-originated protein kinase)
